MNXR170190: reaction in the MetaNetX namespace

Reaction: (8S,9R)-epoxy-(5Z,11Z,14Z)-eicosatrienoate (MNXM39470) + H2O (WATER) = (8R,9R)-dihydroxy-(5Z,11Z,14Z)-eicosatrienoate (MNXM745386)
Mass and charge balanced.
Compounds:
- (8S,9R)-epoxy-(5Z,11Z,14Z)-eicosatrienoate (MNXM39470; chebi:131974), C20H31O3, charge -1, SMILES CCCCC/C=C\C/C=C\C[C@H]1O[C@H]1C/C=C\CCCC(=O)[O-]
- H2O (WATER; mnx:WATER), H2O, charge 0, SMILES [H]O[H]
- (8R,9R)-dihydroxy-(5Z,11Z,14Z)-eicosatrienoate (MNXM745386; chebi:138008), C20H33O4, charge -1, SMILES CCCCC/C=C\C/C=C\C[C@@H](O)[C@H](O)C/C=C\CCCC(=O)[O-]

The same reaction in each source database:
- Rhea 54016: (8S,9R)-epoxy-(5Z,11Z,14Z)-eicosatrienoate + H2O = (8R,9R)-dihydroxy-(5Z,11Z,14Z)-eicosatrienoate
